Organism: Homo sapiens

Complexes listed under this subunit:
- [this subunit] x4 [PDB; PDB:9hlb, PDB:9hla, PDB:6e7p, PDB:5wj5, PDB:5wj9, PDB:9eks, PDB:9hl4, PDB:9hld]

Subunit: MCOLN1